KEGG pathway: Arachidonic acid metabolism

63 reactions in ModelSEED biochemistry, ordered through shared intermediates.

1. rxn01622 | (5Z,13E)-(15S)-9alpha,11alpha-epidioxy-15-hydroxyprosta-5,13- dienoate E-isomerase | Prostaglandin H2 => Dinoprostone | EC 5.3.99.3
2. rxn01882 | R02583 | Dinoprostone => H2O + PGA2
3. rxn03428 | R05056 | PGA2 => PGC2
4. rxn03429 | R05057 | PGC2 => PGB2
5. rxn01623 | (5Z,13E)-(15S)-9alpha,11alpha-Epidioxy-15-hydroxyprosta-5,13- dienoate D-isomerase | Prostaglandin H2 => Prostaglandin D2 | EC 5.3.99.2
6. rxn02019 | R02801 | Prostaglandin D2 => H2O + PGJ2
7. rxn03430 | R05058 | PGJ2 => delta-12-PGJ2 | dG'0 -13.3 +/- 0.6 kcal/mol (eQuilibrator)
8. rxn04870 | R07067 | delta-12-PGJ2 <=> H2O + 15-Deoxy-PGJ2 | dG'0 0.6 +/- 0.4 kcal/mol (eQuilibrator)
9. rxn01624 | (5Z,13E)-(15S)-9alpha,11alpha-Epidioxy-15-hydroxyprosta-5,13- dienoate 6-isomerase | Prostaglandin H2 => PGI2 | EC 5.3.99.4
10. rxn01625 | (5Z,13E)-(15S)-9alpha,11alpha-Epidioxy-15-hydroxyprosta-5,13-thromboxane-A2-isomerase | Prostaglandin H2 <=> Thromboxane A2 | EC 5.3.99.5
11. rxn02734 | R03878 | H2O + Thromboxane A2 <=> Thromboxane B2
12. rxn06842 | R05060 | Thromboxane B2 + A <=> 11-Dehydro-thromboxane B2 + AH2
13. rxn02514 | R03521 | 6-Keto-PGF1a => H2O + PGI2
14. rxn04838 | R07031 | H2O + 5,6-Epoxytetraene <=> LXA4 | EC 3.3.2.-; dG'0 3.8 +/- 0.7 kcal/mol (eQuilibrator)
15. rxn04839 | R07032 | H2O + 5,6-Epoxytetraene <=> LXB4 | EC 3.3.2.-; dG'0 3.8 +/- 0.7 kcal/mol (eQuilibrator)
16. rxn06841 | R05059 | 6-Keto-PGF1a + A <=> 6-Keto-PGE1 + AH2
17. rxn11966 | 11-epi-Prostaglandin F2alpha:NADP+ 11-oxidoreductase | NADP + 11-epi-PGF2a <=> NADPH + H+ + Prostaglandin D2 | EC 1.1.1.188; dG'0 2.2 +/- 0.4 kcal/mol (eQuilibrator)
18. rxn13951 | Phosphatidylcholine 2-acylhydrolase | H2O + Lecithin <=> Arachidonate + 2-Lysolecithin | EC 3.1.1.4
19. rxn01163 | Arachidonate:oxygen oxidoreductase | 2 O2 + Arachidonate => PGG2 | EC 1.14.99.1
20. rxn14018 | reduced acceptor:prostaglandin G2 oxidoreductase | H2O + Prostaglandin H2 + A <=> PGG2 + AH2 | EC 1.14.99.1
21. rxn16348 | thioredoxin:(5Z,9alpha,11alpha,13E,15S)-9,11-epidioxy-15-hydroxy-prosta-5,13-dienoate oxidoreductase | Prostaglandin H2 + trdrd <=> PGF2a + trdox | EC 1.11.1.20
22. rxn01881 | (5Z,13E)-(15S)-9alpha,11alpha,15-trihydroxyprosta-5,13-dienoate:NADP+ 9-oxidoreductase | NADP + PGF2a <=> NADPH + H+ + Dinoprostone | EC 1.1.1.184, 1.1.1.189; dG'0 2.2 +/- 0.4 kcal/mol (eQuilibrator)
23. rxn01164 | Arachidonate:oxygen 15-oxidoreductase | O2 + Arachidonate => 15(S)-HPETE | EC 1.13.11.33
24. rxn04841 | Glutathione: 15-HPETE oxidoreductase | 2 GSH + 15(S)-HPETE => H2O + Oxidized glutathione + 15(S)-HETE | EC 1.11.1.9
25. rxn03112 | (15S)-15-Hydroxy-5,8,11-cis-13-trans-icosatetraenoate:NAD+ 15-oxidoreductase | NAD + 15(S)-HETE <=> NADH + H+ + 15-OxoETE | EC 1.1.1.232; dG'0 6.4 +/- 0.3 kcal/mol (eQuilibrator)
26. rxn03113 | (15S)-15-Hydroxy-5,8,11-cis-13-trans-icosatetraenoate:NADP+ 15-oxidoreductase | NADP + 15(S)-HETE <=> NADPH + H+ + 15-OxoETE | EC 1.1.1.232; dG'0 6.4 +/- 0.3 kcal/mol (eQuilibrator)
27. rxn01165 | Arachidonate:oxygen 8-oxidoreductase | O2 + Arachidonate => 8(R)-HPETE | EC 1.13.11.40
28. rxn01166 | Arachidonate:oxygen 5-oxidoreductase | O2 + Arachidonate => 5(S)-HPETE | EC 1.13.11.34
29. rxn02193 | arachidonate:oxygen 5-oxidoreductase | 5(S)-HPETE => H2O + LTA4 | EC 1.13.11.34
30. rxn02192 | (7E,9E,11Z,14Z)-(5S,6S)-5,6-Epoxyicosa-7,9,11,14-tetraenoate hydrolase | H2O + LTA4 <=> Leukotriene B4 | EC 3.3.2.6; dG'0 3.8 +/- 0.7 kcal/mol (eQuilibrator)
31. rxn02726 | (6Z,8E,10E,14Z)-(5S,12R)-5,12-Dihydroxyicosa-6,8,10,14-tetraenoate,NADPH:oxygen oxidoreductase (20-hydroxylating) | NADPH + O2 + H+ + Leukotriene B4 => H2O + NADP + 20-OH-LTB4 | EC 1.14.13.30
32. rxn01167 | arachidonate:oxygen 12-oxidoreductase | O2 + Arachidonate => 12(S)-HPETE | EC 1.13.11.31
33. rxn04845 | 12-HPETE hydroxymutase | 12(S)-HPETE <=> Hepoxilin A3 | EC 5.4.4.-
34. rxn01941 | (5Z,13E)-(15S)-9alpha,11alpha,15-Trihydroxyprosta-5,13-dienoate:NAD+ 15-oxidoreductase | NAD + PGF2a <=> NADH + H+ + 15-Keto-PGF2a | EC 1.1.1.141, 1.1.1.196; dG'0 6.4 +/- 0.3 kcal/mol (eQuilibrator)
35. rxn02194 | (7E,9E,11Z,14Z)-(5S,6S)-5,6-Epoxyicosa-7,9,11,14-tetraenoate:glutathione leukotriene-transferase (epoxide-ring-opening) | GSH + LTA4 <=> Leukotriene C4 | EC 4.4.1.20
36. rxn11577 | (5-Glutamyl)-peptide:amino-acid 5-glutamyltransferase | Leukotriene C4 + Amino acid <=> LTD4 + 5-L-Glutamyl amino acid | EC 2.3.2.2
37. rxn03427 | R05055 | H2O + LTD4 <=> Glycine + LTE4 | EC 2.3.2.-, 3.4.13.19; dG'0 -2.3 +/- 0.6 kcal/mol (eQuilibrator)
38. rxn02967 | (7E,9E,11Z,14Z)-(5S,6R)-6-(cystein-S-yl)-5-hydroxyicosa-7,9,11,14-tetraenoate,NADPH:oxygen oxidoreductase (20-hydroxylating) | NADPH + O2 + H+ + LTE4 => H2O + NADP + 20-OH-LTE4 | EC 1.14.13.34
39. rxn03523 | R05207 | L-Glutamate + LTE4 <=> H2O + LTF4 | EC 2.3.2.-; dG'0 3.1 +/- 0.7 kcal/mol (eQuilibrator)
40. rxn04840 | Glutathione: 5-HPETE oxidoreductase | 2 GSH + 5(S)-HPETE => H2O + Oxidized glutathione + 5-HETE | EC 1.11.1.9
41. rxn04843 | Hepoxilin B3 hydrolase | H2O + Hepoxilin B3 <=> Trioxilin B3 | EC 3.3.2.-; dG'0 3.8 +/- 0.7 kcal/mol (eQuilibrator)
42. rxn04844 | Arachidonate: oxygen 12-oxidoreductase | O2 + Arachidonate => 12(R)-HPETE | EC 1.13.11.-
43. rxn04846 | 12-HPETE hydroxymutase | 12(S)-HPETE <=> Hepoxilin B3 | EC 5.4.4.-
44. rxn04847 | Arachidonic acid:oxygen 1-oxidoreductase | NADPH + O2 + H+ + Arachidonate => H2O + NADP + 20-HETE | EC 1.14.15.3
45. rxn04848 | R07042 | 15(S)-HPETE <=> 15H-11,12-EETA | EC 1.14.14.1
46. rxn04850 | R07044 | H2O + 15H-11,12-EETA <=> 11,12,15-THETA | EC 1.14.14.1; dG'0 3.8 +/- 0.7 kcal/mol (eQuilibrator)
47. rxn04849 | R07043 | 15(S)-HPETE <=> 11H-14,15-EETA | EC 1.14.14.1
48. rxn04851 | R07045 | H2O + 11H-14,15-EETA <=> 11,14,15-THETA | EC 1.14.14.1; dG'0 3.8 +/- 0.7 kcal/mol (eQuilibrator)
49. rxn04852 | R07046 | NADPH + O2 + H+ + Arachidonate => H2O + NADP + 19(S)-HETE | EC 1.14.14.1
50. rxn04853 | Arachidonate: oxygen 11-oxidoreductase | O2 + Arachidonate => 11(R)-HPETE | EC 1.13.11.-
51. rxn04854 | R07048 | NADPH + O2 + H+ + Arachidonate => H2O + NADP + 14,15-EET | EC 1.14.14.1
52. rxn04911 | 14,15-EET hydrolase | H2O + 14,15-EET <=> 14,15-DHET | EC 3.3.2.10; dG'0 3.8 +/- 0.7 kcal/mol (eQuilibrator)
53. rxn04855 | Arachidonate:oxygen 9-oxidoreductase | O2 + Arachidonate => 9(S)-HPETE | EC 1.13.11.-
54. rxn04856 | R07050 | NADPH + O2 + H+ + Arachidonate => H2O + NADP + 11,12-EET | EC 1.14.14.1
55. rxn04912 | 11,12-EET hydrolase | H2O + 11,12-EET <=> 11,12-DHET | EC 3.3.2.10; dG'0 3.8 +/- 0.7 kcal/mol (eQuilibrator)
56. rxn04857 | R07051 | NADPH + O2 + H+ + Arachidonate => H2O + NADP + 8,9-EET | EC 1.14.14.1
57. rxn04913 | 8,9-EET hydrolase | H2O + 8,9-EET <=> 8,9-DHET | EC 3.3.2.10; dG'0 3.8 +/- 0.7 kcal/mol (eQuilibrator)
58. rxn04858 | R07052 | NADPH + O2 + H+ + Arachidonate => H2O + NADP + 5,6-EET | EC 1.14.14.1
59. rxn04914 | 5,6-EET hydrolase | H2O + 5,6-EET <=> 5,6-DHET | EC 3.3.2.10; dG'0 3.8 +/- 0.7 kcal/mol (eQuilibrator)
60. rxn04859 | Arachidonate:oxygen 8-oxidoreductase | O2 + Arachidonate => 8(S)-HPETE | EC 1.13.11.-, 1.13.11.40
61. rxn04860 | R07054 | NADPH + O2 + H+ + Arachidonate => H2O + NADP + 16(R)-HETE | EC 1.14.14.1
62. rxn35582 | Hepoxilin A3 hydrolase | H2O + (5Z,9E,14Z)-(11S,12S)-11,12-Epoxy-8-hydroxyeicosa-5,9,14-trienoic acid <=> (5Z,9E,14Z)-(11R,12S)-8,11,12-Trihydroxyeicosa-5,9,14-trienoic acid | EC 3.3.2.7; dG'0 3.8 +/- 0.7 kcal/mol (eQuilibrator)
63. rxn39786 | 12-HPETE hydroxymutase | 12(S)-HPETE <=> (5Z,9E,14Z)-(11S,12S)-11,12-Epoxy-8-hydroxyeicosa-5,9,14-trienoic acid | EC 5.4.4.7